Caption: Metabolic pathway reprogramming in antibiotic-resistant Escherichia coli. Key altered pathways and their functional significance: (A) Glycolysis/Gluconeogenesis: Provides continuous ATP production and metabolic intermediates to fuel energy-demanding resistance processes. (B) Pentose phosphate pathway: Provides NADPH for redox balance and ribose-5-phosphate for nucleotide biosynthesis during stress. (C) O-Antigen nucleotide sugar biosynthesis: Stabilizes outer membrane via lipopolysaccharide synthesis regulation. (D) Glutathione metabolism: Maintains redox homeostasis to mitigate antibiotic-induced oxidative damage. (E) Purine metabolism: Ensures sufficient nucleotide production for stress-responsive genetic material synthesis. (F) TCA cycle: Generates energy and precursors for membrane remodeling and protein synthesis under antibiotic pressure. (G) Cysteine and methionine metabolism: Regulates redox balance, methylation reactions, and gene expression
Paper: Drug-resistant Escherichia coli metabolomics via pseudo-targeted SWATH/IDA-MRM: Bridging high coverage and precision. Xi Jia, et al. J Adv Res. 2026 May;83(NA). PMC13131515, F8
Pathway figure: Metabolic pathway reprogramming in antibiotic-resistant Escherichia coli
